Asah2 (Neutral ceramidase, Q9JHE3), Mus musculus
================================================

Lipid metabolism enzyme curated in SwissLipids (SLP:000000216). Curated reactions: 7.

- N-(hexadecanoyl)-sphing-4-enine + H2O => octadecasphing-4-enine + hexadecanoate [RHEA:38892]
- N-(dodecanoyl)-sphing-4-enine + H2O => dodecanoate + octadecasphing-4-enine [RHEA:41292]
- H2O + N-(octadecanoyl)-sphing-4-enine => octadecanoate + octadecasphing-4-enine [RHEA:41280]
- N-hexadecanoylsphinganine + H2O => sphinganine + hexadecanoate [RHEA:43442]
- N-(octadecanoyl)-sphinganine + H2O => octadecasphinganine + octadecanoate [RHEA:45009]
- H2O + N-(hexadecanoyl)-sphing-4-enine <= hexadecanoate + octadecasphing-4-enine [RHEA:38893]
- H2O + Ceramide (d18:1(4E)) => octadecasphing-4-enine + Fatty acids [RHEA:20857]